MNXR160492: Phenylethanol extrusiont via ABC system

Reaction: Phenylethyl alcohol (MNXM1093929) [side 1] + H(+) (MNXM1) [side 2] + ADP (MNXM40333) [side 2] + phosphate (MNXM9) [side 2] = Phenylethyl alcohol (MNXM1093929) [side 2] + ATP (MNXM3) [side 2] + H2O (WATER) [side 2]
Mass and charge balanced. Transport between compartments.
Compounds:
- Phenylethyl alcohol (MNXM1093929; biggM:pea)
- H(+) (MNXM1; mnx:PROTON), H, charge 1, SMILES [H+]
- ADP (MNXM40333; chebi:456216), C10H12N5O10P2, charge -3, SMILES NC1=NC=NC2=C1N=CN2[C@@H]1O[C@H](COP(=O)([O-])OP(=O)([O-])[O-])[C@@H](O)[C@H]1O
- phosphate (MNXM9; chebi:43474), HO4P, charge -2, SMILES [H]OP(=O)([O-])[O-]
- ATP (MNXM3; chebi:30616), C10H12N5O13P3, charge -4, SMILES NC1=NC=NC2=C1N=CN2[C@@H]1O[C@H](COP(=O)([O-])OP(=O)([O-])OP(=O)([O-])[O-])[C@@H](O)[C@H]1O
- H2O (WATER; mnx:WATER), H2O, charge 0, SMILES [H]O[H]

The same reaction in each source database:
- BiGG PEALtabc (Phenylethanol extrusiont via ABC system): ADP C10H12N5O10P2 [cytosol] + H+ [cytosol] + Phosphate [cytosol] + Phenylethyl alcohol [extracellular] = ATP C10H12N5O13P3 [cytosol] + H2O H2O [cytosol] + Phenylethyl alcohol [cytosol]
